MNXR129606: L-iditol 2-dehydrogenase

Reaction: NADH (MNXM10) + 3-Fluoro-D-fructose (MNXM166171) = 3-Fluoro-D-sorbitol (MNXM164224) + NAD(+) (MNXM8)
Not balanced or not checked.
EC numbers: 1.1.1.14 (L-iditol 2-dehydrogenase)

The same reaction in each source database:
- SABIO-RK 10312: NAD+ + 3-Fluoro-D-sorbitol = NADH + H+ + 3-Fluoro-D-fructose
